Inhibition of PLK3 Attenuates Tubular Epithelial Cell Apoptosis after Renal Ischemia–Reperfusion Injury by Blocking the ATM/P53-Mediated DNA Damage Response
Inhibition of PLK3 Attenuates Tubular Epithelial Cell Apoptosis after Renal Ischemia–Reperfusion Injury by Blocking the ATM/P53-Mediated DNA Damage Response. Weiming Deng, et al. Oxid Med Cell Longev. 2022;2022:4201287. PMC9249506, F10

A schematic representation of the proposed mechanisms by which PLK3 regulates TEC apoptosis after DNA damage in response to oxidative stress. Renal I/R injury causes severe oxidative stress, and ROS attack double-stranded DNA, resulting in DSBs, which activate the ATM/PLK3/P53 signaling pathway in response to DNA damage, triggering the P53-dependent downstream apoptotic cascade, and thereby promoting TEC apoptosis.

Candidate Homo sapiens genes, from OCR of the figure and alias matching: ATM, PLK3, BAX, BCL2
Candidate Mus musculus genes, from OCR of the figure and alias matching: oh, Atm, Plk3, Bax, Bcl2
